benzoate biosynthesis III (CoA-dependent, non-beta-oxidative) (MetaCyc pathway; reactions matched in BKMS-react)

- aminobutyraldehyde dehydrogenase (EC 1.2.1.19) [Homo sapiens ALDH1A1, ALDH9A1, ALDH2; Mus musculus Aldh1a1, Aldh9a1, Aldh2; Escherichia coli K-12 patD, puuC; Arabidopsis thaliana ALDH10A8, ALDH10A9]; succinate-semialdehyde dehydrogenase (NAD+) (EC 1.2.1.24) [Homo sapiens ALDH2, ALDH5A1; Mus musculus Aldh2, Aldh5a1; Escherichia coli K-12 puuC; Arabidopsis thaliana ALDH5F1]; benzaldehyde dehydrogenase (NAD+) (EC 1.2.1.28) [Homo sapiens ALDH1A1, ALDH1B1, ALDH3A1, ALDH3B1; Mus musculus Aldh1a1, Aldh1b1, Aldh3a1, Aldh3b1; Bacillus subtilis subsp. subtilis str. 168 yfmT]; aryl-aldehyde dehydrogenase (EC 1.2.1.29); aldehyde dehydrogenase (NAD+) (EC 1.2.1.3) [Homo sapiens ALDH1A1, ALDH1B1, ALDH3A2, ALDH3B2, ALDH7A1, ALDH9A1, ALDH2; Mus musculus Aldh1a1, Aldh1a7, Aldh1b1, Aldh3a2, Aldh3b2, Aldh3b3, Aldh7a1, Aldh9a1, Aldh2; Saccharomyces cerevisiae S288C ALD2, ALD3, HFD1; Arabidopsis thaliana ALDH22A1, ALDH2B4, ALDH2B7, ALDH2C4, ALDH3F1, ALDH3H1, ALDH3I1, ALDH7B4; Bacillus subtilis subsp. subtilis str. 168 ywdH, aldX, dhaS, aldY]; L-aminoadipate-semialdehyde dehydrogenase (EC 1.2.1.31) [Homo sapiens ALDH7A1; Mus musculus Aldh7a1; Saccharomyces cerevisiae S288C LYS2]; retinal dehydrogenase (EC 1.2.1.36) [Homo sapiens ALDH1A1, ALDH1A2, ALDH1A3, ALDH1B1, ALDH2; Mus musculus Aldh1a1, Aldh1a2, Aldh1a3, Aldh1b1, Aldh2]; long-chain-aldehyde dehydrogenase (EC 1.2.1.48) [Homo sapiens ALDH3B1, ALDH3B2; Mus musculus Aldh3b1, Aldh3b2]; aldehyde dehydrogenase [NAD(P)+] (EC 1.2.1.5) [Homo sapiens ALDH3A1, ALDH3B1; Mus musculus Aldh3a1, Aldh3b1; Saccharomyces cerevisiae S288C ALD4]; 4-hydroxybenzaldehyde dehydrogenase (NAD+) (EC 1.2.1.64) [Saccharomyces cerevisiae S288C HFD1]; salicylaldehyde dehydrogenase (EC 1.2.1.65); vanillin dehydrogenase (EC 1.2.1.67) [Bacillus subtilis subsp. subtilis str. 168 yfmT]; fluoroacetaldehyde dehydrogenase (EC 1.2.1.69); aldehyde ferredoxin oxidoreductase (EC 1.2.7.5); alcohol dehydrogenase (EC 1.1.1.1) [Homo sapiens ADH1A, ADH1B, ADH1C, ADH6, ADH7, ADH5; Mus musculus Adh1, Adh7, Adh5; Saccharomyces cerevisiae S288C ADH1, ADH2, ADH3, ADH4, ADH5, SFA1; Escherichia coli K-12 yiaY, adhE, adhP, eutG, frmA; Arabidopsis thaliana ADH1, At1g22430, At1g22440, At1g32780, At1g64710, At4g22110, At5g24760, At5g42250, ADH2]: an aromatic aldehyde + NAD+ + H2O = an aromatic acid + NADH + H+
   note: general reaction; natural substrates
   ids: KEGG R01419,R01486; MetaCyc ARYL-ALDEHYDE-DEHYDROGENASE-RXN,BENZALDEHYDE-DEHYDROGENASE-NAD+-RXN; SABIO-RK 1606; BRENDA BR29397,BR36777
- no enzyme assigned: (S)-3-hydroxy-3-phenylpropanoyl-CoA = benzaldehyde + acetyl-CoA
   note: natural substrates
   ids: MetaCyc RXN-11278
- enoyl-CoA hydratase (EC 4.2.1.17) [Homo sapiens HADHA, ECHS1, EHHADH; Mus musculus Hadha, Echs1, Ehhadh; Escherichia coli K-12 fadB, fadJ, paaF; Arabidopsis thaliana AIM1, ECHIA, At4g16800, MFP2; Bacillus subtilis subsp. subtilis str. 168 fadB]: (S)-3-hydroxy-3-phenylpropanoyl-CoA = trans-cinnamoyl-CoA + H2O
   note: natural substrates
   ids: MetaCyc RXN-2002
Gene names in square brackets are Swiss-Prot proteins with that EC number.